Curated chemical-gene interactions, Comparative Toxicogenomics Database
Organism: Gallus gallus

The compound results in decreased expression of mRNA:
- KLF2, NOS3 (PMID 20186580)

Compound: Trichloroethylene (MeSH D014241)
